Dextormethorphan (DEX) intestine model (SBML model, repository matthiaskoenig/sbmlutils)

Dextormethorphan (DEX) intestine / gut model
Orally applied DEX is absorbed via the intestine (see absorption in whole-body model). Within the intestinal wall part of the DEX can be metabolized via CYP3A4 mediated first-pass metabolism (the metabolic product of the reaction MEM is not part of the model), resulting in a reduced bioavailability of DEX.
The content of this model has been carefully created in a manual research effort. This file has been created by Matthias König using sbmlutils. For questions contact [e-mail removed].
Copyright © 2021 Matthias König.
This work is licensed under a Creative Commons Attribution 4.0 International License.
Redistribution and use of any part of this model, with or without modification, are permitted provided that the following conditions are met:
Redistributions of this SBML file must retain the above copyright notice, this list of conditions and the following disclaimer.
Redistributions in a different form must reproduce the above copyright notice, this list of conditions and the following disclaimer in the documentation and/or other materials provided with the distribution.

Compartments: plasma (size 4) NCIT:C13356, BTO:0000131; intestine (size 1) FMA:45615, BTO:0000545; plasma membrane (size nan) NCIT:C13735, FMA:63841

Species
- dextormethorphan (plasma): symbol dex_ext; in plasma; initial 0; CHEBI:4470; NCIT:C62022
- dextormethorphan (intestine): symbol dex; in intestine; initial 0; CHEBI:4470; NCIT:C62022. appearance via absorption defined in (whole-body model)

Reactions
1. DEX export: dextormethorphan (intestine) => dextormethorphan (plasma)
   rate = DEXCYP3A4_Vmax * DEXEX_f * Vin * dex / (DEXEX_Km_dex + dex)
   Vmax of export is defined relative to the CYP3A4_Vmax to ensure that the transport is fast relative to the absorption. This works because the CYP3A4_Vmax is on the same scale as the maximal absorption rate.
2. DEX CYP3A4 (biochemical reaction): dextormethorphan (intestine) => (nothing)
   rate = DEXCYP3A4_Vmax * DEXCYP3A4_activity * Vin * dex / (dex + DEXCYP3A4_Km_dex)
   CYP3A4 mediated conversion of DEX is responsible for the first-pass metabolism of DEX, dextromethorphan (DEX) -[CYP3A4]-> 3-methoxymorphinan (MEM/MM3).First pass can occur in intestine and liver and both enzymes are modeled via the same parameters (Km, Vmax). CYP3A4 inhibition/activation can be implemented by changing the CYP3A4_activity, e.g., grapefruit juice selectively inhibits only the intestinal CYP3A4.

Parameters
DEXCYP3A4_Vmax (DEX CYP3A4 Vmax) = 1 mmole/min/liter; DEXCYP3A4_Km_dex (DEX CYP3A4 Km) = 286 mmole/liter; DEXEX_f (scaling factor DEX export relative to metabolic reactions) = 390; DEXEX_Km_dex (DEX export Km) = 0.1 mmole/liter; DEXCYP3A4_activity (DEXCYP3A4 activity) = 1